Organism: Thermotoga maritima (strain ATCC 43589 / DSM 3109 / JCM 10099 / NBRC 100826 / MSB8)

Member: Phosphate propanoyltransferase, gene pduL (TM_0375), UniProt Q9WYK8, EC 2.3.1.222
  propanoyl-CoA + phosphate = propanoyl phosphate + CoA [RHEA:28046]
  Cofactors: Zn(2+)
  Location: Cytoplasm
  Function: Involved in 1,2-propanediol (1,2-PD) degradation by catalyzing the conversion of propanoyl-CoA to propanoyl-phosphate.

Pathway: 1,2-propanediol degradation (polyol metabolism) in Thermotoga maritima (strain ATCC 43589 / DSM 3109 / JCM 10099 / NBRC 100826 / MSB8).
